The NO synthase pathway activation
Key event 2240, AOP-Wiki

Level of organisation: Cellular
Upstream events: Increase, Oxidative Stress
Downstream events: increased，Vascular endothelial dysfunction

Part of:
- Adverse outcome pathway of PFAS-induced vascular disrupting effects  via activating oxidative stress related pathways (AOP 538, as key event)